ioxynil
Bos taurus, Comparative Toxicogenomics Database, MeSH C008161

Ioxynil results in increased activity of protein:
- AHR (PMID 32764792)

Interactions in context:
- [ioxynil results in increased activity of AHR protein] which results in increased activity of ABCG2 protein (PMID 32764792)
- [ioxynil results in increased activity of AHR protein] which results in increased activity of CYP1A1 protein (PMID 32764792)
- [ioxynil results in increased activity of AHR protein] which results in increased expression of CYP1A1 mRNA (PMID 32764792)
